beta-N-methylamino-L-alanine
Homo sapiens, Comparative Toxicogenomics Database, MeSH C001824

Beta-N-methylamino-L-alanine results in increased expression of mRNA:
- ATF4, ATF6, ATF6B, ATXN3, BAX, CALR, CANX, CCT4, CCT7, DERL2, DNAJB2, DNAJB9, DNAJC3, DNAJC4, ERP44, HSPA1L, HTRA4 (PMID 29098664)
- DDIT3, EDEM1, HERPUD1 (PMID 28634653)
- ITFG2, KLHL28, SECISBP2L (PMID 27796937)

Beta-N-methylamino-L-alanine results in decreased expression of mRNA:
- CEBPB, ERN2, MAPK10, SIL, SREBF1, VCP (PMID 29098664)
- AKT3, DNM1L, PICALM, PITPNB, PLK2 (PMID 27796937)

Beta-N-methylamino-L-alanine results in increased expression of protein:
- BAX, DDIT3, HSP90B1, HSPA5, P4HB, PPIB (PMID 27748814)
- GSK3A, GSK3B (PMID 25769802)
- NOS1 (PMID 22885173)

Beta-N-methylamino-L-alanine results in increased phosphorylation of protein:
- EIF2AK3, EIF2S1, MAP3K5, MAPK1, MAPK3, MAPK8 (PMID 27748814)

Beta-N-methylamino-L-alanine results in decreased expression of protein:
- ATF6, BCL2, BCL2L1 (PMID 27748814)

Beta-N-methylamino-L-alanine results in increased cleavage of protein:
- CASP9, PARP1 (PMID 27748814)
- CASP3 (PMID 22885173)

Beta-N-methylamino-L-alanine results in increased expression of protein alternative form:
- XBP1 (PMID 27748814)

Interactions in context:
- [beta-N-methylamino-L-alanine co-treated with 2,4-diaminobutyric acid] results in increased activity of CASP3 protein (PMID 28634653)
- [beta-N-methylamino-L-alanine co-treated with 2,4-diaminobutyric acid] results in increased expression of COX6B1 mRNA (PMID 28634653)
- [beta-N-methylamino-L-alanine co-treated with 2,4-diaminobutyric acid] results in increased activity of CTSB protein (PMID 28634653)
- [beta-N-methylamino-L-alanine co-treated with 2,4-diaminobutyric acid] results in increased activity of CTSL protein (PMID 28634653)
- [beta-N-methylamino-L-alanine co-treated with 2,4-diaminobutyric acid] results in increased expression of GPT2 mRNA (PMID 28634653)
- sphingosine 1-phosphate inhibits the reaction [beta-N-methylamino-L-alanine results in increased expression of GSK3A protein] (PMID 25769802)
- Wortmannin inhibits the reaction [sphingosine 1-phosphate inhibits the reaction [beta-N-methylamino-L-alanine results in increased expression of GSK3A protein]] (PMID 25769802)
- sphingosine 1-phosphate affects the reaction [beta-N-methylamino-L-alanine results in increased expression of GSK3B protein] (PMID 25769802)
- Wortmannin affects the reaction [sphingosine 1-phosphate affects the reaction [beta-N-methylamino-L-alanine results in increased expression of GSK3B protein]] (PMID 25769802)

Effects on cell and tissue processes:
- beta-N-methylamino-L-alanine results in decreased alanyl-tRNA aminoacylation (PMID 31862734)
- beta-N-methylamino-L-alanine results in increased apoptotic process, in Neurons, Cell Line, Tumor (PMID 25769802)
- sphingosine 1-phosphate promotes the reaction [beta-N-methylamino-L-alanine results in increased apoptotic process], in Neurons, Cell Line, Tumor (PMID 25769802)
- beta-N-methylamino-L-alanine results in increased calcium ion import, in Fetus, Brain, Neurons, Cells, Cultured (PMID 22885173)
- beta-N-methylamino-L-alanine results in increased cell death, in Brain, Astrocytes, Cells, Cultured (PMID 27796937)
- beta-N-methylamino-L-alanine results in increased cell death, in Fetus, Brain, Neurons, Cells, Cultured (PMID 22885173)
- [beta-N-methylamino-L-alanine results in increased lactate dehydrogenase activity] which results in increased cell death, in Brain, Astrocytes, Cells, Cultured, Extracellular Space (PMID 27796937)
- Dizocilpine Maleate inhibits the reaction [beta-N-methylamino-L-alanine results in increased cell death], in Fetus, Brain, Neurons, Cells, Cultured (PMID 22885173)
- beta-N-methylamino-L-alanine affects cellular calcium ion homeostasis, in Brain, Astrocytes, Cells, Cultured, Intracellular Space (PMID 27796937)
- beta-N-methylamino-L-alanine results in decreased cellular metabolic process, in Brain, Astrocytes, Cells, Cultured (PMID 27796937)
- beta-N-methylamino-L-alanine results in decreased cellular metabolic process, in Neurons, Cell Line, Tumor (PMID 25769802, 27748814)
- salubrinal inhibits the reaction [beta-N-methylamino-L-alanine results in decreased cellular metabolic process], in Neurons, Cell Line, Tumor (PMID 27748814)
- sphingosine 1-phosphate inhibits the reaction [beta-N-methylamino-L-alanine results in decreased cellular metabolic process], in Neurons, Cell Line, Tumor (PMID 25769802)
- beta-N-methylamino-L-alanine results in increased cellular response to DNA damage stimulus, in Fetus, Brain, Neurons, Cells, Cultured (PMID 22885173)
- beta-N-methylamino-L-alanine results in increased lactate dehydrogenase activity, in Brain, Astrocytes, Cells, Cultured, Extracellular Space (PMID 27796937)
- beta-N-methylamino-L-alanine results in increased necrotic cell death, in Neurons, Cell Line, Tumor (PMID 25769802)
- sphingosine 1-phosphate inhibits the reaction [beta-N-methylamino-L-alanine results in increased necrotic cell death], in Neurons, Cell Line, Tumor (PMID 25769802)
- beta-N-methylamino-L-alanine results in increased negative regulation of cell population proliferation, in Neural Stem Cells, Cell Line, Tumor (PMID 28634653)
- [2-aminobicyclo(2,2,1)heptane-2-carboxylic acid results in increased negative regulation of toxin transport] which results in decreased import of beta-N-methylamino-L-alanine, in MCF-7 Cells (PMID 28174119)
- [2-aminobicyclo(2,2,1)heptane-2-carboxylic acid results in increased negative regulation of toxin transport] which results in decreased import of beta-N-methylamino-L-alanine, in Astrocytes, Cell Line, Tumor (PMID 28174119)
- [Alanine results in increased negative regulation of toxin transport] which results in decreased import of beta-N-methylamino-L-alanine, in MCF-7 Cells (PMID 28174119)
- [Alanine results in increased negative regulation of toxin transport] which results in decreased import of beta-N-methylamino-L-alanine, in Neural Stem Cells, Cell Line, Tumor (PMID 28174119)
- [Alanine results in increased negative regulation of toxin transport] which results in decreased import of beta-N-methylamino-L-alanine, in Astrocytes, Cell Line, Tumor (PMID 28174119)
- [Arginine results in increased negative regulation of toxin transport] which results in decreased import of beta-N-methylamino-L-alanine, in MCF-7 Cells (PMID 28174119)
- [Asparagine results in increased negative regulation of toxin transport] which results in decreased import of beta-N-methylamino-L-alanine, in MCF-7 Cells (PMID 28174119)
- [Aspartic Acid results in increased negative regulation of toxin transport] which results in decreased import of beta-N-methylamino-L-alanine, in MCF-7 Cells (PMID 28174119)
- [Cysteine results in increased negative regulation of toxin transport] which results in decreased import of beta-N-methylamino-L-alanine, in MCF-7 Cells (PMID 28174119)
- [Leucine results in increased negative regulation of toxin transport] which results in decreased import of beta-N-methylamino-L-alanine, in MCF-7 Cells (PMID 28174119)
- [Lysine results in increased negative regulation of toxin transport] which results in decreased import of beta-N-methylamino-L-alanine, in MCF-7 Cells (PMID 28174119)
- [Phenylalanine results in increased negative regulation of toxin transport] which results in decreased import of beta-N-methylamino-L-alanine, in MCF-7 Cells (PMID 28174119)
- [Phenylalanine results in increased negative regulation of toxin transport] which results in decreased import of beta-N-methylamino-L-alanine, in Neural Stem Cells, Cell Line, Tumor (PMID 28174119)
- [Phenylalanine results in increased negative regulation of toxin transport] which results in decreased import of beta-N-methylamino-L-alanine, in Astrocytes, Cell Line, Tumor (PMID 28174119)
- [Serine results in increased negative regulation of toxin transport] which results in decreased import of beta-N-methylamino-L-alanine, in MCF-7 Cells (PMID 28174119)
- [Serine results in increased negative regulation of toxin transport] which results in decreased import of beta-N-methylamino-L-alanine, in Neural Stem Cells, Cell Line, Tumor (PMID 28174119)
- [Serine results in increased negative regulation of toxin transport] which results in decreased import of beta-N-methylamino-L-alanine, in Astrocytes, Cell Line, Tumor (PMID 28174119)
- beta-N-methylamino-L-alanine results in increased positive regulation of toxin transport, in MCF-7 Cells (PMID 28174119)
- beta-N-methylamino-L-alanine results in increased positive regulation of toxin transport, in Neural Stem Cells, Cell Line, Tumor (PMID 28174119)
- beta-N-methylamino-L-alanine results in increased positive regulation of toxin transport, in Astrocytes, Cell Line, Tumor (PMID 28174119)
- [beta-N-methylamino-L-alanine results in increased positive regulation of toxin transport] which results in increased import of beta-N-methylamino-L-alanine, in MCF-7 Cells (PMID 28174119)
- [beta-N-methylamino-L-alanine results in increased positive regulation of toxin transport] which results in increased import of beta-N-methylamino-L-alanine, in Neural Stem Cells, Cell Line, Tumor (PMID 28174119)
- [beta-N-methylamino-L-alanine results in increased positive regulation of toxin transport] which results in increased import of beta-N-methylamino-L-alanine, in Astrocytes, Cell Line, Tumor (PMID 28174119)
- beta-N-methylamino-L-alanine affects reactive oxygen species metabolic process, in Brain, Astrocytes, Cells, Cultured (PMID 27796937)
- beta-N-methylamino-L-alanine affects reactive oxygen species metabolic process, in Fetus, Brain, Neurons, Cells, Cultured (PMID 22885173)
- [beta-N-methylamino-L-alanine affects reactive oxygen species metabolic process] which results in increased abundance of Reactive Oxygen Species, in Brain, Astrocytes, Cells, Cultured (PMID 27796937)
- [beta-N-methylamino-L-alanine affects reactive oxygen species metabolic process] which results in increased abundance of Reactive Oxygen Species, in Fetus, Brain, Neurons, Cells, Cultured (PMID 22885173)
- Bicarbonates promotes the reaction [[beta-N-methylamino-L-alanine affects reactive oxygen species metabolic process] which results in increased abundance of Reactive Oxygen Species], in Fetus, Brain, Neurons, Cells, Cultured (PMID 22885173)
- beta-N-methylamino-L-alanine results in increased transepithelial transport, in Caco-2 Cells (PMID 28174119)
- [beta-N-methylamino-L-alanine results in increased transepithelial transport] which results in increased transport of beta-N-methylamino-L-alanine, in Caco-2 Cells (PMID 28174119)
